MNXR204026: reaction in the MetaNetX namespace

Reaction: PMF [side 1] + 5-amino-2-hydroxybenzoate [side 1] = PMF [side 2] + 5-amino-2-hydroxybenzoate [side 2]
Mass and charge balanced. Transport between compartments.

The same reaction in each source database:
- VMH 5ASAt2r: h [extracellular] + 5-Aminosalicylic Acid (Mesalamine) [extracellular] => h [cytosol] + 5-Aminosalicylic Acid (Mesalamine) [cytosol]
- VMH 5ASAt2rpp: h [periplasm] + 5-Aminosalicylic Acid (Mesalamine) [periplasm] => h [cytosol] + 5-Aminosalicylic Acid (Mesalamine) [cytosol]
